Ortholog: ubiquitin carboxyl-terminal hydrolase 50
KEGG ortholog K28833
Symbol: USP50
EC: 3.4.19.12

## Functional classification
- KEGG Orthology (KO) > Brite Hierarchies > Protein families: metabolism > Peptidases and inhibitors
- KEGG Orthology (KO) > Brite Hierarchies > Protein families: genetic information processing > Ubiquitin system
- Enzymes > 3. Hydrolases > 3.4  Acting on peptide bonds (peptidases) > 3.4.19  Omega peptidases > 3.4.19.12  ubiquitinyl hydrolase 1
- Peptidases and inhibitors > Cysteine peptidases > Family C19: ubiquitin-specific protease family
- Ubiquitin system > Deubiquitinating enzyme (DUB) > Ubiquitin-specific proteases (UBPs) > UBP/USP

## Genes in model organisms
- Homo sapiens (human): USP50
- Mus musculus (house mouse): Usp50
- Rattus norvegicus (rat): Usp50

## Cross-references
- GO: 0004843

## References
- Aressy B et al. A screen for deubiquitinating enzymes involved in the G(2)/M checkpoint identifies USP50 as a regulator of HSP90-dependent Wee1 stability. Cell Cycle 9:3815-22 (2010) PMID:20930503
